superpathway of chorismate metabolism (ALL-CHORISMATE-PWY)

Organism: Pseudomonas aeruginosa PAO1
Source: PAMDB

Reactions of these enzymes among the pathway's metabolites
1. N-(5-phosphoribosyl)-anthranilate => 1-(o-carboxyphenylamino)-1'-deoxyribulose 5'-phosphate; enzyme: Tryptophan biosynthesis protein trpCF (trpC)
2. 1-(o-carboxyphenylamino)-1'-deoxyribulose 5'-phosphate + Hydrogen ion => Water + Carbon dioxide; enzyme: Tryptophan biosynthesis protein trpCF (trpC)
3. 1-(o-carboxyphenylamino)-1'-deoxyribulose 5'-phosphate + Hydrogen ion => Water + Carbon dioxide + (1S,2R)-1-C-(indol-3-yl)glycerol 3-phosphate; enzyme: Tryptophan biosynthesis protein trpCF (trpC)
4. (1S,2R)-1-C-(indol-3-yl)glycerol 3-phosphate => D-Glyceraldehyde 3-phosphate + Indole; enzyme: Tryptophan synthase alpha chain (trpA)

Proteins
Dihydrofolate reductase (folA, PA0350); N-(5'phosphoribosyl)anthranilate (PRA) isomerase (trpF, PA3113); Shikimate dehydrogenase (aroE, PA0025); Tryptophan synthase alpha chain (trpA, PA0035); 3-demethylubiquinone-9 3-methyltransferase (ubiG, PA3171); anthranilate synthase component II phenazine biosynthesis protein PhnB (phnB, PA1002); Tryptophan synthase beta chain (trpB, PA0036); 4-hydroxybenzoate octaprenyltransferase (ubiA, PA5358); Anthranilate synthase component II (trpD, PA0650); 2-amino-4-hydroxy-6-hydroxymethyldihydropteridine pyrophosphokinase (folK, PA4728); Para-aminobenzoate synthase glutamine amidotransferase component II (pabA, PA0649); P-protein (pheA, PA3166); Dihydropteroate synthase (folP, PA4750); Tryptophan biosynthesis protein trpCF (trpC, PA0651); salicylate biosynthesis isochorismate synthase (pchA, PA4231); Aminodeoxychorismate lyase (pabC, PA2964); Shikimate kinase 1 (aroK, PA5039); 3-dehydroquinate synthase (aroB, PA5038); Dihydroneopterin aldolase (folB, PA0582); Ubiquinone/menaquinone biosynthesis methyltransferase ubiE (ubiE, PA5063); Anthranilate synthase component 1 (trpE, PA0609); Chorismate synthase (aroC, PA1681); anthranilate synthase component I phenazine biosynthesis protein PhnA (phnA, PA1001); Para-aminobenzoate synthase component 1 (pabB, PA1758); 3-dehydroquinate dehydratase dehydroquinase (aroQ2, PA0245); 3-dehydroquinate dehydratase (aroQ1, PA4846); Phospho-2-dehydro-3-deoxyheptonate aldolase, Tyr-sensitive (aroF, PA1750); phospho-2-dehydro-3-deoxyheptonate aldolase 3-deoxy-d-arabinoheptulosonate-7-phosphate synthase (PA2943)

Metabolites
Hydrogen ion; ATP; AMP; ADP; GTP; Water; NADH; NADPH; NAD+; Oxygen; NADP+; phosphate; coenzyme A; diphosphate; Carbon dioxide; formate; Indole; Glycolaldehyde; pyruvate; L-Serine; anthranilate; phosphoenolpyruvate; alpha-Ketoglutarate; L-glutamate; 4-aminobenzoate; L-Glutamine; shikimate; L-Phenylalanine; D-erythrose 4-phosphate; 3-dehydroquinate; 4-hydroxybenzoate; 3-dehydroshikimate; D-glyceraldehyde 3-phosphate; L-Tryptophan; L-Tyrosine; isochorismate; prephenate; 2-succinylbenzoate; chorismate; Shikimate 3-phosphate; 7,8-dihydroneopterin; 1,4-dihydroxy-2-naphthoate; 6-Hydroxymethyl dihydropterin; 4-Amino-4-deoxychorismate; 2-oxo-3-phenylpropanoate; 1,4-dihydroxy-2-naphthoyl-CoA; Dihydroneopterin monophosphate; 4-hydroxyphenylpyruvate; 3-deoxy-D-arabino-heptulosonate-7-phosphate; 5-phospho-α-D-ribose 1-diphosphate; N-(5-phosphoribosyl)-anthranilate; 4-(2'-carboxyphenyl)-4-oxobutyryl-CoA; 6-Hydroxymethyl-dihydropterin pyrophosphate; 2-succinyl-5-enolpyruvyl-6-hydroxy-3-cyclohexene-1-carboxylate; 5-enolpyruvyl-shikimate 3-phosphate; 1-(o-carboxyphenylamino)-1'-deoxyribulose 5'-phosphate; (1S,2R)-1-C-(indol-3-yl)glycerol 3-phosphate; 7,8-dihydroneopterin 3'-triphosphate; (1R,6R)-6-hydroxy-2-succinylcyclohexa-2,4-diene-1-carboxylate; 7,8-dihydropteroate; S-Adenosylmethionine; S-Adenosylhomocysteine; 7,8-dihydrofolate monoglutamate; all-trans-octaprenyl diphosphate; 2-Octaprenylphenol; 3-(all-trans-octaprenyl)benzene-1,2-diol; 2-methoxy-6-(all-trans-octaprenyl)phenol; 3-demethylubiquinol-8; 2-Demethylmenaquinol 8; Menaquinol 8; ubiquinol-8; 3-octaprenyl-4-hydroxybenzoate; 6-methoxy-3-methyl-2-all-trans-octaprenyl-1,4-benzoquinol; 2-Octaprenyl-6-methoxy-1,4-benzoquinol